Reaction: H2O + 2,6-Dihydroxypseudooxynicotine <-> 2,6-Dihydroxypyridine + 4-(Methylamino)butyrate (SABIO-RK)

Arthrobacter nicotinovorans: 2,6-dihydroxypseudooxynicotine hydrolase (EC 3.7.1.19), Q93NG6. Source: An alpha/beta-fold C--C bond hydrolase is involved in a central step of nicotine catabolism by Arthrobacter nicotinovorans (PMID 16321959).
  H2O + 2,6-Dihydroxypseudooxynicotine => 2,6-Dihydroxypyridine + 4-(Methylamino)butyrate; recombinant; kcat 792 ± 12 s^-1, Km(2,6-Dihydroxypseudooxynicotine) 6e-06 ± 5e-07 M